Reaction: sucrose (MNXM1104180) + Dextran (MNXM733421) = D-fructose (MNXM1363862) + (1->6)-alpha-D-Glucan containing a (1->2)-alpha-D-glucose branch (MNXM742034)
Mass and charge balanced.
Compounds:
- sucrose (MNXM1104180; chebi:17992), C12H22O11, charge 0, SMILES OC[C@H]1O[C@@](CO)(O[C@H]2O[C@H](CO)[C@@H](O)[C@H](O)[C@H]2O)[C@@H](O)[C@@H]1O
- Dextran (MNXM733421; keggC:C00372), C12H20O10*2, charge 0, SMILES [*]OC[C@H]1O[C@H](OC[C@H]2OC([*])[C@H](O)[C@@H](O)[C@@H]2O)[C@H](O)[C@@H](O)[C@@H]1O
- D-fructose (MNXM1363862; chebi:37721), C6H12O6, charge 0, SMILES OC[C@H]1OC(O)(CO)[C@@H](O)[C@@H]1O
- (1->6)-alpha-D-Glucan containing a (1->2)-alpha-D-glucose branch (MNXM742034; keggC:C22230), C18H30O15*2, charge 0, SMILES [*]OC[C@H]1O[C@H](OC[C@H]2OC([*])[C@H](O)[C@@H](O)[C@@H]2O)[C@H](O[C@H]2O[C@H](CO)[C@@H](O)[C@H](O)[C@H]2O)[C@@H](O)[C@@H]1O

The same reaction in each source database:
- KEGG: Sucrose + Dextran <=> D-Fructose + (1->6)-alpha-D-Glucan containing a (1->2)-alpha-D-glucose branch

Names: sucrose:(1->6)-alpha-D-glucan 2-alpha-D-glucosyl-transferase; alpha-(1->2) branching sucrase
EC numbers: 2.4.1.373 (alpha-(1->2) branching sucrase)
Source identifiers: KEGG R12528
MetaNetX MNXR163886
